Ortholog: Rho family GTPase 2
KEGG ortholog K07858
Symbol: RND2

[Functional classification]
  KEGG Orthology (KO) > Brite Hierarchies > Protein families: signaling and cellular processes > GTP-binding proteins
  GTP-binding proteins > Small (monomeric) G-proteins > Rho Family > Rnd [OT]

[Genes in model organisms]
  Homo sapiens (human): RND2
  Mus musculus (house mouse): Rnd2
  Rattus norvegicus (rat): Rnd2
  Danio rerio (zebrafish): rnd2

[References]
  Nishi M et al. RhoN, a novel small GTP-binding protein expressed predominantly in neurons and hepatic stellate cells. Brain Res Mol Brain Res 67:74-81 (1999) doi:10.1016/S0169-328X(99)00039-X
